MNXR204856: reaction in the MetaNetX namespace

Reaction: des-isopropyl-dihydro-fluvastatin-tetranor-glucuronide (MNXM1582456) [side 1] = des-isopropyl-dihydro-fluvastatin-tetranor-glucuronide (MNXM1582456) [side 2]
Mass and charge balanced. Transport between compartments.
Compounds:
- des-isopropyl-dihydro-fluvastatin-tetranor-glucuronide (MNXM1582456; vmhM:fvstetglu), C23H21FNNaO8, charge 0, SMILES O=C([O-])CCC1=C(C2=CC=C(F)C=C2)C2=CC=CC=C2N1C1OC(C(=O)O)C(O)C(O)C1O.[Na+]

The same reaction in each source database:
- VMH FVSTETGLUitr: des-isopropyl-dihydro-fluvastatin-tetranor-glucuronide [cytosol] => des-isopropyl-dihydro-fluvastatin-tetranor-glucuronide [endoplasmic reticulum]
- VMH FVSTETGLUt: des-isopropyl-dihydro-fluvastatin-tetranor-glucuronide [extracellular] => des-isopropyl-dihydro-fluvastatin-tetranor-glucuronide [cytosol]
- VMH FVSTETGLUtev: des-isopropyl-dihydro-fluvastatin-tetranor-glucuronide [cytosol] => des-isopropyl-dihydro-fluvastatin-tetranor-glucuronide [extracellular]
- VMH FVSTETGLUtex: des-isopropyl-dihydro-fluvastatin-tetranor-glucuronide [extracellular] => des-isopropyl-dihydro-fluvastatin-tetranor-glucuronide [periplasm]
